CsoR regulon
Listeria seeligeri serovar 1/2b str. SLCC3954, RegPrecise 3

Biological process: Copper resistance
Effector: Copper ion, (Cu+)
Regulator family: CsoR
Regulator locus tag: lse_1834
Regulog: CsoR - Listeriaceae
Regulator type: Transcription factor
Regulation mode: repressor
Size: 3 genes in 1 operons
Method: comparative genomics reconstruction; positions are relative to the first gene's start codon

Regulated operons:
Operon csoR-copA-copZ
  Site: ATACCTATAGGGGGTAT at -50 (score 7.1)
  csoR (lse_1834): Copper-sensing transcriptional repressor
  copA (lse_1833): Copper-translocating P-type ATPase (EC 3.6.3.4)
  copZ (lse_1832): Copper chaperone
